astragaloside VI
Mus musculus, Comparative Toxicogenomics Database, MeSH C000632696

Effects on cell and tissue processes:
- astragaloside VI results in increased angiogenesis, in Cicatrix (PMID 29425651)
- astragaloside VI results in increased wound healing (PMID 29425651)
